streptomycin biosynthesis (MetaCyc pathway)

25 reactions in ModelSEED biochemistry, ordered through shared intermediates.

1. CTP + H+ + Glucose-1-phosphate <=> PPi + CDP-glucose
  CTP:alpha-D-glucose-1-phosphate cytidylyltransferase, rxn00702; EC 2.7.7.33; dG'0 0.2 +/- 0.2 kcal/mol (openTECR)
2. Glucose-1-phosphate <=> D-glucose-6-phosphate
  alpha-D-Glucose 1-phosphate 1,6-phosphomutase, rxn00704; EC 5.4.2.2, 5.4.2.5; dG'0 -1.7 +/- 0.6 kcal/mol (openTECR)
3. NAD + L-Inositol <=> NADH + H+ + 2-Inosose
  myo-Inositol:NAD+ 2-oxidoreductase, rxn00879; EC 1.1.1.18; dG'0 2.1 +/- 0.5 kcal/mol (eQuilibrator)
4. L-Glutamine + 2-Inosose <=> 2-Oxoglutaramate + scyllo-Inosamine
  L-Glutamine:2,4,6/3,5-pentahydroxycyclohexanone aminotransferase, rxn02006; EC 2.6.1.50
5. ATP + scyllo-Inosamine <=> ADP + H+ + 1-Amino-1-deoxy-scyllo-inositol 4-phosphate
  ATP:1-amino-1-deoxy-scyllo-inositol 4-phosphotransferase, rxn02426; EC 2.7.1.65; dG'0 -0.4 +/- 0.4 kcal/mol (eQuilibrator)
6. L-Arginine + 1-Amino-1-deoxy-scyllo-inositol 4-phosphate <=> Ornithine + N-Amidino-scyllo-inosamine 4-phosphate
  L-Arginine:1-amino-1-deoxy-scyllo-inositol-4-phosphate amindinotransferase, rxn02488; EC 2.1.4.2
7. H2O + N-Amidino-scyllo-inosamine 4-phosphate => Phosphate + 1-Guanidino-1-deoxy-scyllo-inositol
  1-Guanidino-1-deoxy-scyllo-inositol-4-phosphate 4-phosphohydrolase, rxn02499; EC 3.1.3.40; dG'0 -5.9 +/- 0.4 kcal/mol (eQuilibrator)
8. 1-Guanidino-1-deoxy-scyllo-inositol => 2 H+ + 1D-1-Guanidino-1-deoxy-3-dehydro-scyllo-inositol
  R08843, rxn15817; dG'0 -11.3 +/- 0.6 kcal/mol (eQuilibrator)
9. Pyruvate + 1D-1-Guanidino-3-amino-1,3-dideoxy-scyllo-inositol <=> L-Alanine + 1D-1-Guanidino-1-deoxy-3-dehydro-scyllo-inositol
  1D-1-Guanidino-3-amino-1,3-dideoxy-scyllo-inositol:pyruvate aminotransferase, rxn02502; EC 2.6.1.56; dG'0 -5.4 +/- 0.6 kcal/mol (eQuilibrator)
10. dTDP-rhamnose <=> dTDP-L-dihydrostreptose
  R05516, rxn03805; dG'0 0.4 +/- 0.1 kcal/mol (eQuilibrator)
11. Streptidine 6-phosphate + dTDP-L-dihydrostreptose <=> H+ + dTDP + O-1,4-alpha-L-Dihydrostreptosyl-streptidine 6-phosphate
  dTDP-L-dihydrostreptose:streptidine-6-phosphate dihydrostreptosyltransferase, rxn02947; EC 2.4.2.27
12. O-1,4-alpha-L-Dihydrostreptosyl-streptidine 6-phosphate + CDP-N-methyl-L-glucosamine <=> H+ + CDP + Dihydrostreptomycin 6-phosphate
  RXN-9470.c, rxn25594; dG'0 -3.5 +/- 0.7 kcal/mol (eQuilibrator)
13. Dihydrostreptomycin 6-phosphate => 2 H+ + Streptomycin 6-phosphate
  RXN-9471.c, rxn25595; dG'0 -6.6 +/- 0.5 kcal/mol (eQuilibrator)
14. H2O + Streptomycin 6-phosphate => Phosphate + Streptomycin
  Streptomycin-6-phosphate phosphohydrolase, rxn01596; EC 3.1.3.39; dG'0 -7.3 +/- 0.4 kcal/mol (eQuilibrator)
15. ATP + Streptomycin <=> ADP + H+ + Streptomycin 6-phosphate
  ATP:streptomycin 6-phosphotransferase, rxn01593; EC 2.7.1.72; dG'0 1.1 +/- 0.4 kcal/mol (eQuilibrator)
16. ATP + 1D-1-Guanidino-3-amino-1,3-dideoxy-scyllo-inositol <=> ADP + N1-Amidinostreptamine 6-phosphate
  ATP:1D-1-guanidino-3-amino-1,3-dideoxy-scyllo-inositol 6-phosphotransferase, rxn14189; EC 2.7.1.-
17. L-Arginine + N1-Amidinostreptamine 6-phosphate <=> Ornithine + H+ + Streptidine 6-phosphate
  R05547, rxn03836
18. L-Arginine + 1D-1-Guanidino-3-amino-1,3-dideoxy-scyllo-inositol 6-phosphate <=> Ornithine + Streptidine 6-phosphate
  unnamed reaction, rxn39506
19. NAD + L-Inositol <=> NADH + H+ + 1-Keto-D-chiro-inositol
  myo-inositol:NAD+ oxidoreductase, rxn20220; EC 1.1.1.18; dG'0 2.1 +/- 0.5 kcal/mol (eQuilibrator)
20. L-Glutamine + 1-Keto-D-chiro-inositol <=> 2-Oxoglutaramate + scyllo-Inosamine
  glutamine-scyllo-inositol transaminase, rxn17653; EC 2.6.1.50
21. Glucose-1-phosphate <=> alpha-D-Glucose 6-phosphate
  phosphoglucose mutase, rxn20583; EC 5.4.2.2; dG'0 -1.7 +/- 0.6 kcal/mol (openTECR)
22. CDP-N-methyl-L-glucosamine => CDP-glucose
  RXN-9469.c, rxn25592
23. ATP + 1D-1-Guanidino-3-amino-1,3-dideoxy-scyllo-inositol <=> ADP + H+ + 1D-1-Guanidino-3-amino-1,3-dideoxy-scyllo-inositol 6-phosphate
  ATP:1D-1-guanidino-3-amino-1,3-dideoxy-scyllo-inositol 6-phosphotransferase, rxn39922; dG'0 0.3 +/- 0.4 kcal/mol (eQuilibrator)
24. Dihydrostreptomycin 6-phosphate + Acceptor <=> Streptomycin 6-phosphate + Donor-H2
  unnamed reaction, rxn43436
25. 1-Guanidino-1-deoxy-scyllo-inositol + Acceptor <=> 1D-1-Guanidino-1-deoxy-3-dehydro-scyllo-inositol + Donor-H2
  1-guanidino-1-deoxy-scyllo-inositol dehydrogenase, rxn43688

Classes: Antibiotic Biosynthesis; Secondary Metabolite Biosynthesis